Regulator: HOXA7
Type: protein
Organism: Homo sapiens
Identifier: P31268
Protein name: Homeobox protein Hox-A7

Targets:
HOXA7 represses the expression of IVL by transcriptional regulation (indirect). PMID 11435435
HOXA7 represses the expression of KRT10 by transcriptional regulation (indirect). PMID 11435435
HOXA7 represses the expression of TGM1 by transcriptional regulation (indirect). PMID 11435435